2-Inosose (cpd00524) in ModelSEED biochemistry

formula C6H10O6, charge 0, mass 178.0; SMILES O=C1[C@@H](O)[C@H](O)[C@@H](O)[C@H](O)[C@H]1O; InChIKey VYEGBDHSGHXOGT-HYFGLKJPSA-N

Synonyms: 2,4,6/3,5-Pentahydroxycyclohexanone; 2-keto-myo-inositol; 2-keto-scyllo-inositol; scyllo-inosose; inosose; myo-2-inosose; myo-Inosose; myo-inosose

KEGG C00691; MetaCyc CPD-14808, MYO-INOSOSE; ChEBI 17811; BiGG 2ins

Formed in:
- NAD + L-Inositol <=> NADH + H+ + 2-Inosose (rxn00879, EC 1.1.1.18)
- 1-Keto-D-chiro-inositol <=> 2-Inosose (rxn16799, EC 5.3.99.-, 5.3.99.11)
- NAD + scyllo-Inositol <=> NADH + H+ + 2-Inosose (rxn16800, EC 1.1.1.-, 1.1.1.370)
- NADP + scyllo-Inositol <=> NADPH + H+ + 2-Inosose (rxn16801, EC 1.1.1.-, 1.1.1.371)
- NADP + L-Inositol <=> NADPH + H+ + 2-Inosose (rxn30488)
- NADH + 2 H+ + 2,4-didehydro-inositol => NAD + 2-Inosose (rxn43968)
- Pyrroloquinoline-quinone + L-Inositol => 2-Inosose + PQQH2 (rxn49808)
- NADH + 2 H+ + 3-dehydro-scyllo-inosose => NAD + 2-Inosose (rxn53465)
Consumed in:
- L-Glutamine + 2-Inosose <=> 2-Oxoglutaramate + scyllo-Inosamine (rxn02006, EC 2.6.1.50)
- 2-Inosose => H2O + DKDI (rxn02007, EC 4.2.1.44)
- ATP + 2-Inosose => ADP + 2 H+ + Glycerone-phosphate + 3-Oxopropanoate (rxn05743)
- 2-Inosose => H2O + D-2,3-Diketo 4-deoxy-epi-inositol (rxn15544)